A KEGG ortholog group

Functional classification:
KEGG Orthology (KO) > Not Included in Pathway or Brite > Unclassified: metabolism > Enzymes with EC numbers
Enzymes > 1. Oxidoreductases > 1.14  Acting on paired donors, with incorporation or reduction of molecular oxygen > 1.14.19  With oxidation of a pair of donors resulting in the reduction of O2 to two molecules of water > 1.14.19.29  this ortholog

The ortholog described above: sphingolipid 8-(E/Z)-desaturase
KEGG ortholog K21734
Symbol: SLD
EC: 1.14.19.29

Genes in model organisms:
Arabidopsis thaliana (thale cress): SLD2, SLD1

References:
Chen M et al. Sphingolipid Delta8 unsaturation is important for glucosylceramide biosynthesis and low-temperature performance in Arabidopsis. Plant J 69:769-81 (2012) doi:10.1111/j.1365-313X.2011.04829.x
